Candidate Homo sapiens genes, from OCR of the figure and alias matching: RELB, NFKB2, RELA, NFKB1, REL, TFPT

Caption: Cartoon summarizing the key findings of this study. Formation of ceramide in the spinal cord during repeated administration of morphine plays a critical role in the development of morphine-induced antinociceptive tolerance through formation of peroxynitrite-mediated nitroxidative stress and neuroimmune activation (glial cell activation and release of proinflammatory cytokines) after activation of NF-κB. The overall pathway can, in turn, be amplified through feedback activation of ceramide biosynthesis by several nitroxidative species, including peroxynitrite. Inhibition of ceramide by inhibitors of the ceramide metabolic pathway such as FB1 blocked these pathways, leading to inhibition of antinociceptive tolerance. The ceramide metabolic pathway is an attractive target for novel approaches in the management of pain.
Paper: Spinal Ceramide Modulates the Development of Morphine Antinociceptive  Tolerance via Peroxynitrite-Mediated Nitroxidative Stress and Neuroimmune  Activation. Michael M. Ndengele, et al. J Pharmacol Exp Ther. 2009 Apr;329(1):64-75. PMC2670603, Fig. 8
Pathway figure: Cartoon summarizing the key findings of this study
